CDP-abequose synthase
EC 1.1.1.341
Class: Oxidoreductases > Acting on the CH-OH group of donors > With NAD+ or NADP+ as acceptor
Systematic name: CDP-alpha-D-abequose:NADP+ 4-oxidoreductase
Also called: rfbJ (gene name)

Reaction
  CDP-alpha-D-abequose + NADP+ = CDP-4-dehydro-3,6-dideoxy-alpha-D-glucose + NADPH + H+

Reactions in KEGG
  CDP-4-dehydro-3,6-dideoxy-D-glucose + NADPH + H+ <=> CDP-abequose + NADP+ (R08711)

Substrates
  CDP-alpha-D-abequose; NADP+

Products
  CDP-4-dehydro-3,6-dideoxy-alpha-D-glucose; NADPH; H+

Pathways
  O-Antigen nucleotide sugar biosynthesis (map00541)
  Metabolic pathways (map01100)

Comment
  Isolated from Yersinia pseudotuberculosis [1,3] and Salmonella enterica [1,2].

Orthologs
  CDP-abequose synthase (rfbJ, K12455)
  CDP-abequose synthase (rfbJ, K19632)

History
  EC 1.1.1.341 created 2012

References
  Kessler AC et al. Molecular cloning and genetic characterization of the rfb region from Yersinia pseudotuberculosis serogroup IIA, which determines the formation of the 3,6-dideoxyhexose abequose. J Gen Microbiol 137:2689-95 (1991) PMID:1724263
  Wyk P and Reeves P. Identification and sequence of the gene for abequose synthase, which confers antigenic specificity on group B salmonellae: homology with galactose epimerase. J Bacteriol 171:5687-93 (1989) PMID:2793832
  Thorson JS et al. Studies of the biosynthesis of 3,6-dideoxyhexoses: molecular cloning and characterization of the asc (ascarylose) region from Yersinia pseudotuberculosis serogroup VA. J Bacteriol 176:5483-93 (1994) PMID:8071227
